Reaction: ethylbenzene + H2O = (S)-1-phenylethanol
Not balanced or not checked.

The same reaction in each source database:
- ModelSEED: H2O + Ethylenzene = 2 H+ + (S)-1-Phenylethanol

Names: R05495
EC numbers: 1.17.-.-
Source identifiers: ModelSEED rxn15540
MetaNetX MNXR173434
